CellML model, repository biosimulations/biosimulations-physiome: Emergent properties of networks of biological signaling pathways

Publication: PMID 9888852

This version of the CellML model describes the EGFR pathway component of the Bhalla-Iyengar model. This model is able to be solved but does not give the correct results as it is not connected to the other modules of the pathway. ValidateCellML verifies this model as valid CellML but detects unit inconsistencies.
ABSTRACT: Many distinct signaling pathways allow the cell to receive, process, and respond to information. Often, components of different pathways interact, resulting in signaling networks. Biochemical signaling networks were constructed with experimentally obtained constants and analyzed by computational methods to understand their role in complex biological processes. These networks exhibit emergent properties such as integration of signals across multiple time scales, generation of distinct outputs depending on input strength and duration, and self-sustaining feedback loops. Feedback can result in bistable behavior with discrete steady-state activities, well-defined input thresholds for transition between states and prolonged signal output, and signal modulation in response to transient stimuli. These properties of signaling networks raise the possibility that information for "learned behavior" of biological systems may be stored within intracellular biochemical reactions that comprise signaling pathways.
The original paper reference is cited below:
Emergent properties of networks of biological signaling pathways. Bhalla US, Iyengar R. Science 1999 Jan 15; 283(5400); 381-7. PubMed ID: 9888852

Component EGF_EGFRtoEGFEGFR
  values: kf1 = 7e-06 per um s, kb1 = 0.25 per s, kf2 = 0.002 per s, kb2 = 0.00033 per s, EGF = 0.16667 um, EGFR = 0.16667 um, EGF_EGFR = 0 um, EGF_EGFR_INTERNAL = 0 um
  d(EGF)/dt = (-kf1) * EGF * EGFR + kb1 * EGF_EGFR
  d(EGFR)/dt = (-kf1) * EGF * EGFR + kb1 * EGF_EGFR
  d(EGF_EGFR)/dt = kf1 * EGF * EGFR - kb1 * EGF_EGFR - kf2 * EGF_EGFR + kb2 * EGF_EGFR_INTERNAL
  d(EGF_EGFR_INTERNAL)/dt = kf2 * EGF_EGFR - kb2 * EGF_EGFR_INTERNAL
Component SHCtoSHCStar
  values: km3 = 0.833333 um, kf4 = 0.0016667 per s, kb4 = 0 per s, kf5 = 4.1667e-08 per um s, kb5 = 0.0168 per s, kf6 = 8.333e-07 per um s, kb6 = 0.1 per s, kf8 = 0.001 per s, kb8 = 0 per s, kf10 = 4.1667e-08 per um s, kb10 = 0.0168 per s, km7 = 0.40404 um, km9 = 2.56417 um, Vmax7 = 0.02 per s, Vmax3 = 0.2 per s, Vmax9 = 10 per s, SHC = 0.5 um, SHCstar = 0 um, SHCstar_SOS_GRB2 = 0 um, SOS_GRB2 = 0 um, SOS = 0.1 um, GRB2 = 1 um, MAPK = 0.36 um, SOSstar = 0 um, SOSstar_GRB2 = 0 um
  d(SHCstar)/dt = EGF_EGFR * Vmax3 * SHC / (km3 + SHC) - kf6 * SHCstar * SOS_GRB2 + kb6 * SHCstar_SOS_GRB2
  d(SHC)/dt = kf4 * SHCstar - kb4 * SHC - EGF_EGFR * Vmax3 * SHC / (km3 + SHC)
  d(SHCstar_SOS_GRB2)/dt = kf6 * SHCstar * SOS_GRB2 - kb6 * SHCstar_SOS_GRB2
  d(SOS_GRB2)/dt = (-kf6) * SHCstar * SOS_GRB2 + kb6 * SHCstar_SOS_GRB2 - kb5 * SOS_GRB2 + kf5 * SOS * GRB2
  d(SOS)/dt = kf8 * SOSstar - kb8 * SOS - MAPK * Vmax9 * SOS / (km9 + SOS)
  d(SOSstar)/dt = (-kf8) * SOSstar + kb8 * SOS + MAPK * Vmax9 * SOS / (km9 + SOS) - kf10 * SOSstar * GRB2 + kb10 * SOSstar_GRB2
  d(SOSstar_GRB2)/dt = kf10 * SOSstar * GRB2 - kb10 * SOSstar_GRB2
Component GDPrasToGTPras
  values: km7 = 0.50505 um, Vmax7 = 0.02 per s, GDP_ras = 1 um, GTP_ras = 0 um
  d(GDP_ras)/dt = (-SOSstar_GRB2) * Vmax7 * GDP_ras / (km7 + GDP_ras)
  d(GTP_ras)/dt = SOSstar_GRB2 * Vmax7 * GDP_ras / (km7 + GDP_ras)